kaempferol glycoside biosynthesis (Arabidopsis)

Organisms with evidence: Arabidopsis thaliana
Source: PlantCyc 17.0

Steps:
1. UDP-α-D-glucose + kaempferol => kaempferol 3-O-β-D-glucoside + UDP + H+ (EC 2.4.1.91; RXN1F-461)
   enzyme: kaempferol 3-O-glucosyltransferase [Rosa hybrid cultivar], encoded by UF3GT2. Note: A cDNA library derived from young, colored leaves of Rosa hybrid cultivar was employed to identify potential flavonol 3-O-glucosyltransferases using UF3GT fragments from Gentiana as a template. The resulting cDNA was recombinantly expressed in yeast and studied with regard to molecular function and biochemical properties. The recombinant flavonol 3-O-glucosyltransferase (UF3GT2) demonstrated a strict substrate affinity towards flavonol aglycones such as quercetin (100% relative activity), myricetin (43%) and kaempferol (42%) and did not glucosylate anthocyanins. The formed 3-O-glucosides, i.e. quercetin-3-glucoside, kaempferol-3-glucoside and myricetin 3-O-glucoside have been found in various rose cultivars. UF3GT2 transcripts were found especially at stage 3 of flower development (sepals open and petals are pink) and were co-expressed along with flavonol synthase indicating their involvement in flower pigmentation processes. Phylogenetic analysis also pointed towards an early gene duplication from UF3GT1 (anthocyanidin 3-O-glucosyltransferase; Rosa hybrid cultivar) before speciation.
   enzyme: kaempferol 3-O-glucosyltransferase [Citrus x paradisi], encoded by F3OGT; inhibited by Cu2+, diacetyl, tetranitromethane, UDP (allosteric), 2,4-dinitrobenzenesulfonyl chloride, 5,5'-dithio-bis-2-nitrobenzoate, 1-fluoro-2,4-dinitrobenzene, Fe2+, Zn2+, N-bromosuccinimide, diethylpyrocarbonate; evidence: PMID 19733370. Note: A flavonol glucosyltransferase in Citrus paradise was identified and cloned using primers of a homologue glucosyltransferase from Citrus sinensis. The cDNA was expressed in Escherichia coli and shown to encode a flavonol 3-O-glucosyltransferase (F3OGT) with affinity towards the flavonol aglycones quercetin, kaempferol and myricetin catalyzing the formation of the corresponding 3-O-glucosides, i.e. quercetin-3-glucoside, kaempferol-3-glucoside and myricetin 3-O-glucoside. All other tested substrates, i.e. flavanone, dihydroflavonols, flavone, isoflavone and anthocyanidine were not accepted. The flavonol 3-O-glucosyltransferase regiospecifically glucosylated the flavonol 3-O position of ring C but was shown to depend in enzyme activity on the hydroxylation pattern of the B-ring. O-methylated flavonols (B-ring) were not accepted at all and the hydroxyl 3',4'-position (quercetin) was favored over both 4' (kaempferol) and 3',4',5'-position (myricetin). Quercetin was preferred under non-limiting substrate conditions whereas the enzyme exhibited the highest enzyme efficiency (Kcat/Km) towards kaempferol indicating a more efficient substrate binding at the active site than the other tested flavonols. Using inhibitors which are known to modify certain amino acids the importance of cysteine, histidine, arginine, tryptophan, and tyrosine residues for enzymatic activity was emphasized.
   enzyme: UDP-glucose:kaempferol 3-O-beta-D-glucosyltransferase [Citrus x paradisi], encoded by FGT; evidence: PMID 19733370. Note: A cDNA clone was isolated from Citrus x paradisi. The cDNA encoded a protein that is 96% homologous to C.sinensis FGT. The enzyme catalyzed the glycosylation of flavonol aglycones a quercetin, kaempferol and myricetin. This enzyme does not glucosylate the anthocyanadin, cyanidin unlike many FGT's isolated from other species.
   enzyme: flavonol 3-O-glucosyltransferase [Arabidopsis thaliana], encoded by UGT73B2 (AT4G34135); evidence: PMID 14697269. Note: The cDNA encoding a flavonol 3-O-glucosyltransferase (AtGT-1) was isolated from Arabidopsis thaliana. Its molecular function of attaching glucose to the 3-O-position of the C-ring was confirmed as recombinant protein expressed in E. coli. However, although the enzyme preferred to glucosylate the 3-O-position of flavonols such as kaempferol, quercetin and isorhamnetin, flavonoids missing the 3-hydroxyl group such as the flavanones eriodictyol and naringenin or the flavones luteolin and apigenin were glucosylated with high efficiency at the 7-O-position of the A-ring. In contrary to the reported substrate specificity of this enzyme another author reported the characterization of an enzyme encoded by the same locus (At4g34135) that has been specific for the 7-O-position (A-ring) of flavonols, flavanones and flavones but also had a lower affinity to glucosylate the 3-O-position (C-ring) of kaempferol and quercetin, eventually also forming the flavonol 3,5-diglucosides. The reversed position preference of the two reported enzymes originating from the same locus remains to be validated but may reflect the low substrate specificity of that glucosyltransferase (UGT73B2). Additional information: The Arabidopsis locus At4g34135 consists of two splice variants (At4g34135.1 and At4g34135.2)
   enzyme: flavonol 3-O-glucosyltransferase [Pisum sativum], gene not recorded; inhibited by UDP (allosteric), UDP; evidence: PMID 160697, 6462109. Note: Glucosyltransferases involved in the production of flavonol triglucoside have been identified in crude enzyme extracts from Pisum sativum seedlings. It could be shown that three different glucosyltransferases are involved in the sequential glucosylation of flavonol aglycones such as kaempferol, quercetin and myrecitin. The partially purified kaempferol 3-O-glucosyltransferase accepted only flavonol aglycones forming the corresponding flavonol 3-O-monoglucoside but was unable to glucosylate resultant mono- or diglucoside. Although the enzyme could use TDP-glucose, UDP-glucose was the preferred donor with a threefold higher rate of glucose incorporation.
2. UDP-α-D-glucose + kaempferol 3-O-β-D-glucoside => H+ + kaempferol 3-O-β-D-glucosyl-(1->2)-β-D-glucoside + UDP (EC 2.4.1.239; RXN-8289)
   enzyme: flavonol 3-O-glucoside glucosyltransferase [Pisum sativum], gene not recorded; inhibited by UDP (allosteric), UDP; evidence: PMID 160697, 6462109. Note: Glucosyltransferases involved in the production of flavonol triglucoside have been identified in crude enzyme extracts from Pisum sativum seedlings. It could be shown that three different glucosyltransferases are involved in the sequential glucosylation of flavonol aglycones such as kaempferol, quercetin and myrecitin. The partially purified flavonol 3-O-glucoside glucosyltransferase accepted only flavonol 3-O-monoglucosides forming the corresponding flavonol 3-O-diglucoside but was unable to glucosylate flavonol aglycones or diglucosides. The enzyme specifically attached glucose to the 2'-position of the kaempferol 3-O-glucose moiety. Although the enzyme could use TDP-glucose, UDP-glucose was the preferred donor with a threefold higher rate of glucose incorporation.
3. kaempferol 3-O-β-D-glucosyl-(1->2)-β-D-glucoside + UDP-β-L-rhamnose => kaempferol 3-O-β-D-glucosyl-(1->2)-β-D-glucoside-7-O-α-L-rhamnoside + UDP (EC 2.4.1; RXN-14009)
   enzyme: kaempferol 3-sophoroside 7-O-rhamnosyltransferase [Arabidopsis thaliana], encoded by UGT89C1 (AT1G06000); evidence: PMID 17314094. Note: Utilizing transcriptome coexpression analysis comparing the correlation of the expression of known flavonoid biosynthetic genes with candidate genes a potential glycosyltransferase gene was identified in Arabidopsis thaliana. The gene (UGT89C1/At1g06000) encoded a flavonol 7-O-rhamnosyltransferase which exclusively rhamnosylated the 7-position of flavonol mono- and diglucosides and could only utilize UDP-β-L-rhamnose as sugar donor. The molecular function of the flavonol 7-O-rhamnosyltransferase was confirmed through T-DNA mutants with an transcriptional blocked UGT89C1. The metabolic profile of the knock-out mutant lacked all typical rhamnosylated compounds usually dominating the Arabidopsis wildtyp. The full length cDNA encoding the flavonol 7-O-rhamnosyltransferase was recombinant expressed in Escherichia coli and characterized in terms of catalytic properties. The flavonol 7-O-rhamnosyltransferase was able to catalyze the formation of kaempferol-3-rhamnoside-7-rhamnoside from kaempferol-3-rhamnoside, kaempferol-3-glucoside-7-rhamnoside from kaempferol-3-glucoside, kaempferol-3-O-gentiobioside-7-O-rhamnoside from kaempferol-3-gentiobioside and kaempferol 3-O-rhamnosyl(1->2)glucoside-7-O-rhamnoside from kaempferol 3-O-β-D-glucosyl-(1->2)-glucoside. When quercetin mono- and diglucosides were used as substrates the flavonol 7-O-rhamnosyltransferase converted with lower efficiency quercetin 3-O-rhamnoside to quercetin-3-rhamnoside-7-rhamnoside and with high efficiency quercetin-3-glucoside to quercetin-3-O-glucoside-7-O-rhamnoside, quercetin 3-O-sophoroside to quercetin 3-O-rhamnosyl(1->2)glucoside-7-O-rhamnoside and quercetin-3-gentiobioside to quercetin 3-O-gentiobioside-7-O-rhamnoside. The flavonol 7-O-rhamnosyltransferase was highly expressed in floral buds but showed only a low expression in roots, stems and siliques. Whereas the kaempferol glycosides dominated in leaves, quercetin glycosides were more abundant in floral buds and flowers.
4. kaempferol 3-O-β-D-glucoside + UDP-α-D-glucose => kaempferol 3-O-β-gentiobioside + UDP (EC 2.4.1; RXN-13830)
   enzyme: kaempferol-3-O-glucoside 1,6-glucosyltransferase [Catharanthus roseus], gene not recorded (protein curcumin glucoside 1,6-glucosyltransferase); activated by (-)-methyl jasmonate; evidence: PMID 17940060. Note: A UDP-α-D-glucose dependent curcumin glucoside 1,6-glucosyltransferase (UCGGT) was identified, purified and catalytically characterized from methyl jasmonate treated cultured cells of Catharanthus roseus. The UCGGT transferred β-D-glucose with strict regioselectivity (1->6) to various flavonoid glucosides, hence biosynthesizing the respective gentioside derivatives. When curcumin monoglucoside was provided as substrate UCGGT was able to catalyze the in vitro formation of curcumin 4'-O-β-D-gentiobioside. In the case of curcumin diglucoside as substrate UCGGT catalyzed the sequential, regioselective 1->6 addition of β-D-glucose to the 4'-positioned glucose (A-ring) and the 4"-positioned glucose (B-ring) forming curcumin 4'-O-β-D-gentiobiosyl 4''-O-β-D-glucoside and curcumin 4',4''-O-β-D-digentiobioside, respectively. In addition, UCGGT catalyzed the corresponding gentiobioside formation of flavonol and flavone glucosides. The preferred activated sugar donor for the curcumin glucoside 1,6-glucosyltransferase was UDP-α-D-glucose but the enzyme also exhibited a relative activity of 26% towards UDP-α-D-galactose.
   enzyme: kaempferol-3-O-glucoside 1,6-glucosyltransferase [Catharanthus roseus], encoded by UGT3; activated by (-)-methyl jasmonate; evidence: PMID 19561332. Note: The cDNA encoding a flavonoid glucoside 1,6-glucosyltransferase was identified from a cDNA library of methyl jasmonate induced Catharanthus roseus cultured cells. The cDNA was expressed in Escherichia coli, purified and characterized with regard to molecular function and catalytic properties. The flavonoid glucoside 1,6-glucosyltransferase (UGT3) was able to catalyze the sequential sugar chain elongation of quercetin-3-glucoside to yield, over time, quercetin-3-gentiobioside, quercetin-3-gentiotrioside and quercetin-3-gentiotetraside. UGT3 only exhibited activity with β-D-glucose and catalyzed the 1,6-addition of β-D-glucose to another β-D-glucose molecule, hence forming gentiosides of varying length. The enzyme did not work on aglycones but accepted a broader spectrum of glucosylated phenolics including flavonole, flavone, isoflavone, polyketide and lignans. It appears that with regard to turnover efficiency (Kcat) the number of hydroxyl groups on ring B influences the enzyme activity. The glucosidic conversion of flavonoids with single 4'-OH groups on the B-ring was more efficient than with flavonoids possessing multiple hydroxyl groups. These results indicate that UGT3 recognizes both aglycone and glycone structure of potential substrates. A homology-based model structure of UGT3 docked with quercetin-3-glucoside and β-D-glucose indicated the importance of His125 and Asn206 for providing a wide enough pocket for the flavonoid glucosides to bind. His125 was also involved in the acceptor stabilization in the active center. UGT3 transcripts were only detected in leaves of Catharanthus roseus. The in vivo function of UGT3 as flavonoid glucosyltransferase remains to be shown as flavonoid gentiosides have not yet been reported from Catharanthus indicating another or additional function of the glucosyltransferase in xenobitics detoxification.
   follows step 1
5. kaempferol 3-O-β-gentiobioside + UDP-β-L-rhamnose => H+ + kaempferol-3-O-β-gentiobioside-7-O-α-L-rhamnoside + UDP (EC 2.4.1; RXN-14008)
   enzyme: kaempferol 3-gentiobioside 7-O-rhamnosyltransferase [Arabidopsis thaliana], encoded by UGT89C1 (AT1G06000); evidence: PMID 17314094. Note: Utilizing transcriptome coexpression analysis comparing the correlation of the expression of known flavonoid biosynthetic genes with candidate genes a potential glycosyltransferase gene was identified in Arabidopsis thaliana. The gene (UGT89C1/At1g06000) encoded a flavonol 7-O-rhamnosyltransferase which exclusively rhamnosylated the 7-position of flavonol mono- and diglucosides and could only utilize UDP-β-L-rhamnose as sugar donor. The molecular function of the flavonol 7-O-rhamnosyltransferase was confirmed through T-DNA mutants with an transcriptional blocked UGT89C1. The metabolic profile of the knock-out mutant lacked all typical rhamnosylated compounds usually dominating the Arabidopsis wildtyp. The full length cDNA encoding the flavonol 7-O-rhamnosyltransferase was recombinant expressed in Escherichia coli and characterized in terms of catalytic properties. The flavonol 7-O-rhamnosyltransferase was able to catalyze the formation of kaempferol-3-rhamnoside-7-rhamnoside from kaempferol-3-rhamnoside, kaempferol-3-glucoside-7-rhamnoside from kaempferol-3-glucoside, kaempferol-3-O-gentiobioside-7-O-rhamnoside from kaempferol-3-gentiobioside and kaempferol 3-O-rhamnosyl(1->2)glucoside-7-O-rhamnoside from kaempferol 3-O-β-D-glucosyl-(1->2)-glucoside. When quercetin mono- and diglucosides were used as substrates the flavonol 7-O-rhamnosyltransferase converted with lower efficiency quercetin 3-O-rhamnoside to quercetin-3-rhamnoside-7-rhamnoside and with high efficiency quercetin-3-glucoside to quercetin-3-O-glucoside-7-O-rhamnoside, quercetin 3-O-sophoroside to quercetin 3-O-rhamnosyl(1->2)glucoside-7-O-rhamnoside and quercetin-3-gentiobioside to quercetin 3-O-gentiobioside-7-O-rhamnoside. The flavonol 7-O-rhamnosyltransferase was highly expressed in floral buds but showed only a low expression in roots, stems and siliques. Whereas the kaempferol glycosides dominated in leaves, quercetin glycosides were more abundant in floral buds and flowers.
6. UDP-α-D-glucose + kaempferol 3-O-β-D-glucoside => kaempferol 3,7-bis-O-β-D-glucoside + UDP (EC 2.4.1; RXN-8270)
   enzyme: flavonol 7-O-glucosyltransferase [Arabidopsis thaliana], encoded by UGT73B2 (AT4G34135); evidence: PMID 14697269. Note: The cDNA encoding a flavonol 3-O-glucosyltransferase (AtGT-1) was isolated from Arabidopsis thaliana. Its molecular function of attaching glucose to the 3-O-position of the C-ring was confirmed as recombinant protein expressed in E. coli. However, although the enzyme preferred to glucosylate the 3-O-position of flavonols such as kaempferol, quercetin and isorhamnetin, flavonoids missing the 3-hydroxyl group such as the flavanones eriodictyol and naringenin or the flavones luteolin and apigenin were glucosylated with high efficiency at the 7-O-position of the A-ring. In contrary to the reported substrate specificity of this enzyme another author reported the characterization of an enzyme encoded by the same locus (At4g34135) that has been specific for the 7-O-position (A-ring) of flavonols, flavanones and flavones but also had a lower affinity to glucosylate the 3-O-position (C-ring) of kaempferol and quercetin, eventually also forming the flavonol 3,5-diglucosides. The reversed position preference of the two reported enzymes originating from the same locus remains to be validated but may reflect the low substrate specificity of that glucosyltransferase (UGT73B2). Additional information: The Arabidopsis locus At4g34135 consists of two splice variants (At4g34135.1 and At4g34135.2)
   follows step 1
7. kaempferol + UDP-β-L-rhamnose => H+ + kaempferol-3-O-α-L-rhamnopyranoside + UDP (EC 2.4.1; RXN1F-474)
   enzyme: flavonol-3-O-rhamnosyltransferase [Arabidopsis thaliana], encoded by UGT78D1 (AT1G30530); evidence: PMID 12900416. Note: Using a functional genomics approach to identify candidate genes in mutant lines of Arabidopsis lacking the commonly found flavonol-3-O-rhamnoside-7-O-rhamnosides, the cDNA encoding UDP-rhamnose:flavonol-3-O-rhamnosyltransferase (UGT78D1) was isolated from Arabidopsis thaliana. Its molecular function of attaching a rhamnosyl residue to the 3-O-position of the flavonols kaempferol and quercetin was confirmed by expressing and characterizing the recombinant protein in E. coli. The glycosylation pattern obtained from UGT78D1 mutants and the preference of the 7-O-glucosyltransferase (UGT73C6) for glycosides rather than flavonol aglycons indicates that the 3-O-rhamnosylation is the first step in forming the predominant flavonol diglycosides (flavonol 3-O-rhamnoside-7-O-rhamnoside, flavonol 3-O-rhamnoside-7-O-glucoside) present in Arabidopsis.
8. UDP-α-D-glucose + kaempferol-3-O-α-L-rhamnopyranoside => kaempferol 7-O-β-D-glucoside-3-O-α-L-rhamnoside + UDP (EC 2.4.1; RXN-8266)
   enzyme: flavonol-3-O-glycoside-7-O-glucosyltransferase [Arabidopsis thaliana], encoded by UGT73C6 (AT2G36790); evidence: PMID 12900416. Note: Using a functional genomics approach to identify candidate genes in mutant lines of Arabidopsis lacking the commonly found flavonol-3-O-rhamnoside-7-O-rhamnosides, the cDNA encoding UDP-glucose:flavonol-3-O-glycoside-7-O-glucosyltransferase (UGT73C6) was isolated from Arabidopsis thaliana. Its molecular function of attaching a glucosyl residue to the 7-O-position of the flavonols kaempferol, quercetin and their 3-O-glycoside derivatives was confirmed by expressing and characterizing the recombinant protein in E. coli. UGT73C6 expressed a 10 time higher specific activity towards kaempferol/quercetin 3-O-rhamnoside in comparison to the corresponding aglycones. The glycosylation pattern obtained from UGT78D1 mutants and the preference of the 7-O-glucosyltransferase (UGT73C6) for glycosides indicates that the 7-O-glucosylation is the second step in forming the predominant flavonol diglycosides (flavonol 3-O-rhamnoside-7-O-rhamnoside, flavonol 3-O-rhamnoside-7-O-glucoside) present in Arabidopsis.
9. kaempferol-3-O-α-L-rhamnopyranoside + UDP-β-L-rhamnose => kaempferol-3,7-bis-O-α-L-rhamnoside + UDP (EC 2.4.1; RXN1F-475)
   enzyme: kaempferol 3-rhamnoside 7-O-rhamnosyltransferase [Arabidopsis thaliana], encoded by UGT89C1 (AT1G06000); evidence: PMID 17314094. Note: Utilizing transcriptome coexpression analysis comparing the correlation of the expression of known flavonoid biosynthetic genes with candidate genes a potential glycosyltransferase gene was identified in Arabidopsis thaliana. The gene (UGT89C1/At1g06000) encoded a flavonol 7-O-rhamnosyltransferase which exclusively rhamnosylated the 7-position of flavonol mono- and diglucosides and could only utilize UDP-β-L-rhamnose as sugar donor. The molecular function of the flavonol 7-O-rhamnosyltransferase was confirmed through T-DNA mutants with an transcriptional blocked UGT89C1. The metabolic profile of the knock-out mutant lacked all typical rhamnosylated compounds usually dominating the Arabidopsis wildtyp. The full length cDNA encoding the flavonol 7-O-rhamnosyltransferase was recombinant expressed in Escherichia coli and characterized in terms of catalytic properties. The flavonol 7-O-rhamnosyltransferase was able to catalyze the formation of kaempferol-3-rhamnoside-7-rhamnoside from kaempferol-3-rhamnoside, kaempferol-3-glucoside-7-rhamnoside from kaempferol-3-glucoside, kaempferol-3-O-gentiobioside-7-O-rhamnoside from kaempferol-3-gentiobioside and kaempferol 3-O-rhamnosyl(1->2)glucoside-7-O-rhamnoside from kaempferol 3-O-β-D-glucosyl-(1->2)-glucoside. When quercetin mono- and diglucosides were used as substrates the flavonol 7-O-rhamnosyltransferase converted with lower efficiency quercetin 3-O-rhamnoside to quercetin-3-rhamnoside-7-rhamnoside and with high efficiency quercetin-3-glucoside to quercetin-3-O-glucoside-7-O-rhamnoside, quercetin 3-O-sophoroside to quercetin 3-O-rhamnosyl(1->2)glucoside-7-O-rhamnoside and quercetin-3-gentiobioside to quercetin 3-O-gentiobioside-7-O-rhamnoside. The flavonol 7-O-rhamnosyltransferase was highly expressed in floral buds but showed only a low expression in roots, stems and siliques. Whereas the kaempferol glycosides dominated in leaves, quercetin glycosides were more abundant in floral buds and flowers.
   follows step 7
10. kaempferol 3-O-β-D-glucoside + UDP-β-L-rhamnose => kaempferol-3-O-β-D-glucopyranoside-7-O-α-L-rhamnopyranoside + UDP (EC 2.4.1; RXN1F-443)
   enzyme: kaempferol 3-glucoside 7-O-rhamnosyltransferase [Arabidopsis thaliana], encoded by UGT89C1 (AT1G06000); evidence: PMID 17314094. Note: Utilizing transcriptome coexpression analysis comparing the correlation of the expression of known flavonoid biosynthetic genes with candidate genes a potential glycosyltransferase gene was identified in Arabidopsis thaliana. The gene (UGT89C1/At1g06000) encoded a flavonol 7-O-rhamnosyltransferase which exclusively rhamnosylated the 7-position of flavonol mono- and diglucosides and could only utilize UDP-β-L-rhamnose as sugar donor. The molecular function of the flavonol 7-O-rhamnosyltransferase was confirmed through T-DNA mutants with an transcriptional blocked UGT89C1. The metabolic profile of the knock-out mutant lacked all typical rhamnosylated compounds usually dominating the Arabidopsis wildtyp. The full length cDNA encoding the flavonol 7-O-rhamnosyltransferase was recombinant expressed in Escherichia coli and characterized in terms of catalytic properties. The flavonol 7-O-rhamnosyltransferase was able to catalyze the formation of kaempferol-3-rhamnoside-7-rhamnoside from kaempferol-3-rhamnoside, kaempferol-3-glucoside-7-rhamnoside from kaempferol-3-glucoside, kaempferol-3-O-gentiobioside-7-O-rhamnoside from kaempferol-3-gentiobioside and kaempferol 3-O-rhamnosyl(1->2)glucoside-7-O-rhamnoside from kaempferol 3-O-β-D-glucosyl-(1->2)-glucoside. When quercetin mono- and diglucosides were used as substrates the flavonol 7-O-rhamnosyltransferase converted with lower efficiency quercetin 3-O-rhamnoside to quercetin-3-rhamnoside-7-rhamnoside and with high efficiency quercetin-3-glucoside to quercetin-3-O-glucoside-7-O-rhamnoside, quercetin 3-O-sophoroside to quercetin 3-O-rhamnosyl(1->2)glucoside-7-O-rhamnoside and quercetin-3-gentiobioside to quercetin 3-O-gentiobioside-7-O-rhamnoside. The flavonol 7-O-rhamnosyltransferase was highly expressed in floral buds but showed only a low expression in roots, stems and siliques. Whereas the kaempferol glycosides dominated in leaves, quercetin glycosides were more abundant in floral buds and flowers.
   follows step 1
11. UDP-α-D-glucose + kaempferol => H+ + kaempferol 7-O-glucoside + UDP (EC 2.4.1.237; RXN-8263)
   enzyme: flavonol 7-O-glucosyltransferase [Arabidopsis thaliana], encoded by UGT73B2 (AT4G34135); evidence: PMID 14697269. Note: The cDNA encoding a flavonol 3-O-glucosyltransferase (AtGT-1) was isolated from Arabidopsis thaliana. Its molecular function of attaching glucose to the 3-O-position of the C-ring was confirmed as recombinant protein expressed in E. coli. However, although the enzyme preferred to glucosylate the 3-O-position of flavonols such as kaempferol, quercetin and isorhamnetin, flavonoids missing the 3-hydroxyl group such as the flavanones eriodictyol and naringenin or the flavones luteolin and apigenin were glucosylated with high efficiency at the 7-O-position of the A-ring. In contrary to the reported substrate specificity of this enzyme another author reported the characterization of an enzyme encoded by the same locus (At4g34135) that has been specific for the 7-O-position (A-ring) of flavonols, flavanones and flavones but also had a lower affinity to glucosylate the 3-O-position (C-ring) of kaempferol and quercetin, eventually also forming the flavonol 3,5-diglucosides. The reversed position preference of the two reported enzymes originating from the same locus remains to be validated but may reflect the low substrate specificity of that glucosyltransferase (UGT73B2). Additional information: The Arabidopsis locus At4g34135 consists of two splice variants (At4g34135.1 and At4g34135.2)
   enzyme: flavonol 7-O-glucosyltransferase [Arabidopsis thaliana], encoded by UGT73B1 (AT4G34138). Note: The Arabidopsis thaliana UGT73B1 gene was shown to encode a protein with glucosyltransferase activity. The enzyme was expressed in E. coli as a GST-fusion protein. The purified protein was assayed for its substrate specificity: the enzyme was shown to catalyze the glucosylation of the naturally-occuring 2-cis-abscisate, as well as its 'unnatural' counterpart (-)-ABA.

Genes (9): UF3GT2, F3OGT, FGT, UGT73B2, UGT89C1, UGT3, UGT78D1, UGT73C6, UGT73B1

Identifier: PWY-5320
Pathway class: Flavonol Biosynthesis
Part of: superpathway of flavones and derivatives biosynthesis; superpathway of flavones and derivatives biosynthesis
Linked pathways: kaempferol -> flavonol biosynthesis
References: PMID 10514319, 16939316, 8528278, 9112784, 16395586, 11960739, 16176136, 16097445, 16214386, 11469580, 10973093, 15352060, 16794327, 14697269, 12900416, 17314094

Summary:
General background: Flavonole such as kaempferol (this pathway) and quercetin and their glucosidic derivatives (compare quercetin glycoside biosynthesis (Arabidopsis)) are the major flavonoids found in Arabidopsis thaliana [PMID 10514319] [PMID 16939316]. Metabolic mutants of Arabidopsis were found to express a different profile of flavonols emphasizing the value of metabolic profiling for the exploration of the underlying pathways. The third main flavonol, myricetin bearing three hydroxyl groups on the flavonoid B-ring has not been discovered in Arabidopsis indicating that the corresponding biosynthetic branch does not operate in this plant [PMID 8528278]. The occurrence of the two main flavonols kaempferol and quercetin is predominant in different tissues. Quercetin appears to be the main flavonoid in seeds and kaempferol is more prominent in flowers of Arabidopsis [PMID 9112784] [PMID 8528278]. Beside the glycosylated monomeric flavonols, dimers and oligomers of flavonols have been identified in Arabidopsis which again accumulate in a spatially and temporally controlled manner that is dependent of seed development and maturation of seeds [PMID 16395586]. The biological function of flavonoids including flavonols such as UV-protection, defense and resistance against biological and non-biological agents and interacting with plant hormones [PMID 11960739] has been investigated in depth. However, flavonols also have a significant impact on human health as that they are an important component of the daily diet. Flavonols are involved in the prevention of cancer and cardiovascular diseases that have attracted researchers to reveal the causal molecular principles (e.g. [PMID 16176136] [PMID 16097445]. About the pathway: Glycosylation is one of the most widespread modifications of plant secondary metabolites that can alter properties and functions of the modified compound [PMID 16214386]. The variety of glycosyltransferases and their substrate specificity is impressive and has been reviewed in several papers [PMID 11469580] [PMID 10973093]. 120 putative UDP-glucose: glycosyltransferases alone have been predicted from the genome of Arabidopsis but for only a few their molecular function has been verified experimentally[PMID 16214386]. The glycosyltransferases acting in Arabidopsis thaliana have been demonstrated to preferentially transport sugars to the 3-OH and 7-OH position of the C and the A-ring of the flavonol, respectively. The regioselectivity of 91 recombinant glycosyltransferase enzymes in Arabidopsis has been investigated displaying the in vitro range of monoglucosylated (3-O-, 7-O-, 3'-O-, 4'-O-monoglucosides) and diglucosylated (3,7-di-O-glucoside, 7,3'-di-O-glucoside) flavonols [PMID 15352060]. The enzymes catalyzing the 3-O and 7-O-glucosylation have been purified from Arabidopsis [PMID 16794327] [PMID 14697269]. Quercetin and kaempferol-3-rhamnoside [PMID 12900416] as well as their 7-O-rhamnosylated derivatives [PMID 17314094] are the most abundant flavonols reported and the corresponding enzymes have been purified and characterized via functional genomic approaches just recently. The kaempferol biosynthesis as displayed reflects the currently known enzymatic steps and the results of metabolic profiling [PMID 16939316] [PMID 16395586] but some of the enzymes catalyzing the formation of the gentiobioside or the prevalent kaempferol 3-O-rhamnoside-7-O-rhamnoside remain to be characterized.
